# CrzR
Organism: Drosophila melanogaster

Ligands in cell-cell communication lists:
1. Akh (Adipokinetic hormone): listed by FlyPhoneDB, FlyPhoneDB2; other; high rank; annotation
2. Crz (Pro-corazonin): listed by FlyPhoneDB, FlyPhoneDB2; other; high rank; annotation
3. Galphas (G protein alpha s subunit): listed by FlyPhoneDB2; other; moderate rank; prediction